SLC25A21: pathway-derived functional interactions
Reactome functional interaction network. Organism: Homo sapiens.

- SLC25A21 is acted on by [expression control] CREB1, WT1.